Protoheme IX farnesyltransferase (gene CTAB, UniProt Q2GJ17, HMDBP13652); also called Heme B farnesyltransferase, Heme O synthase

Organism: Anaplasma phagocytophilum str. HZ
EC: 2.5.1.141
Specific function: Converts heme B (protoheme IX) to heme O by substitution of the vinyl group on carbon 2 of heme B porphyrin ring with a hydroxyethyl farnesyl side group.
Domains: UbiA (PF01040)

Pathways
Biosynthesis of cofactors (map01240); Biosynthesis of secondary metabolites (map01110); heme O biosynthesis; Oxidative phosphorylation (map00190); Porphyrin and chlorophyll metabolism (map00860)

Associated metabolites
Hydroxyethyl

Gene Ontology
Biological process: heme O biosynthetic process
Cellular component: integral to membrane; plasma membrane
Molecular function: protoheme IX farnesyltransferase activity

References
PMID 16482227